SLC28A1 (Homo sapiens): relations recorded in PathBank
The pairs below are inferred automatically from reactions and complexes. Any citations are for those, not for the pair itself.

SLC28A1 catalyses a step that follows the step catalysed by CHRNA4; CHRNB2; SCN10A; SCN1B; SCN5A; SLC9A1; SNTA1; SNTB1; SNTB2.
SLC28A1 catalyses a step that precedes the step catalysed by CHRNA4; CHRNB2; SCN10A; SCN1B; SCN5A; SCNN1A; SCNN1B; SCNN1D; SCNN1G; SLC12A1; SLC12A3; SLC1A1; SLC38A4; SLC3A2; SLC6A2; SLC6A20; SLC6A3; SLC6A4; SLC7A6; SLC7A7; SLC8A1; SLC9A1; SNTA1; SNTB1; SNTB2.